NAD de novo biosynthesis II (from tryptophan)

Organisms with evidence: Actinobacteria, Cytophaga hutchinsonii, Gemmata sp. Wa1-1, Homo sapiens, Oryza sativa, Polaribacter filamentus, Saccharomyces cerevisiae, Streptomyces antibioticus, Xanthomonas arboricola, Xanthomonas axonopodis
Source: MetaCyc
The source copy stores no step order; order and directions below are inferred from shared metabolites.

Reaction steps:
1. L-tryptophan + oxygen => N-Formyl-L-kynurenine (EC 1.13.11.11, 1.13.11.52; RXN-8665)
   enzyme: L-tryptophan 2,3-dioxygenase [Homo sapiens], encoded by IDO1 (P14902); cofactors: heme b
   enzyme: tryptophan 2,3-dioxygenase [Homo sapiens], encoded by TDO2 (P48775); cofactors: heme b
   enzyme: tryptophan 2,3-dioxygenase [Saccharomyces cerevisiae], encoded by BNA2 (YJR078W)
   enzyme: tryptophan 2,3-dioxygenase [Streptomyces anulatus], encoded by acmG (D6R243)
   enzyme: tryptophan 2,3-dioxygenase [Cupriavidus metallidurans], encoded by kynA; located in cytosol
2. N-Formyl-L-kynurenine + H2O => L-kynurenine + formate + H+ (EC 3.5.1.9; ARYLFORMAMIDASE-RXN)
   enzyme: kynurenine formamidase, gene not recorded (protein kynurenine formamidase I); inhibited by dithionite, sulfite, Ag+, arsenate, fluoride, Zn2+, Cu2+, Hg2+
   enzyme: kynurenine formamidase [Mus musculus], encoded by Afmid (Q8K4H1)
   enzyme: kynurenine formamidase, gene not recorded (protein kynurenine formamidase II); inhibited by sulfite, Cu2+, Zn2+, Hg2+, Ag+, fluoride, dithionite, arsenate
   enzyme: kynurenine formamidase [Streptomyces anulatus], encoded by acmF (D6R242)
   enzyme: arylformamidase [Saccharomyces cerevisiae], encoded by BNA3 (YJL060W)
   enzyme: kynurenine formamidase, gene not recorded; inhibited by EDTA
   enzyme: arylformamidase [Cupriavidus metallidurans], encoded by kynB; located in cytosol
3. L-kynurenine + oxygen + NADPH + H+ => 3-hydroxy-L-kynurenine + H2O + NADP+ (EC 1.14.13.9; KYNURENINE-3-MONOOXYGENASE-RXN)
   enzyme: kynurenine 3-monooxygenase [Streptosporangium sibiricum], encoded by sibC (C0LTL7)
   enzyme: kynurenine 3-monooxygenase [Saccharomyces cerevisiae], encoded by BNA4 (YBL098W); located in mitochondrial outer membrane
   enzyme: kynurenine 3-monooxygenase [Homo sapiens], encoded by KMO (O15229); cofactors: FAD; inhibited by (3-nitrobenzoyl)alanine, chloride, pyridoxal 5'-phosphate (noncompetitive); located in mitochondrial outer membrane
4. 3-hydroxy-L-kynurenine + H2O => H+ + 3-hydroxyanthranilate + L-alanine (EC 3.7.1.3; 3-HYDROXY-KYNURENINASE-RXN)
   enzyme: 3-hydroxy-L-kynurenine hydrolase [Rattus norvegicus], encoded by Kynu (P70712); cofactors: pyridoxal 5'-phosphate
   enzyme: kynureninase [Homo sapiens], encoded by KYNU (Q16719)
   enzyme: kynureninase [Saccharomyces cerevisiae], encoded by BNA5 (YLR231C)
5. 3-hydroxyanthranilate + oxygen => 2-amino-3-carboxymuconate-6-semialdehyde (EC 1.13.11.6; 1.13.11.6-RXN)
   enzyme: 3-hydroxyanthranilate 3,4-dioxygenase, gene not recorded (protein 3-hydroxyanthranilate 3,4-dioxygenase subunit); cofactors: an iron-sulfur cluster
   enzyme: 3-hydroxyanthranilate 3,4-dioxygenase [Geobacillus thermodenitrificans], encoded by nbaC (A4IT48)
   enzyme: 3-hydroxyanthranilate 3,4-dioxygenase [Pseudomonas fluorescens], encoded by nbaC (Q83V26); activated by Fe2+ (allosteric); inhibited by Cd2+, Zn2+, Cu2+
   enzyme: 3-hydroxyanthranilate 3,4-dioxygenase [Saccharomyces cerevisiae], encoded by BNA1 (YJR025C)
   enzyme: 3-hydroxyanthranilate 3,4-dioxygenase [Homo sapiens], encoded by HAAO (P46952); cofactors: Fe2+; inhibited by Cd2+, Zn2+, 3-hydroxybenzoate; located in cytosol
6. 2-amino-3-carboxymuconate-6-semialdehyde => quinolinate + H2O + H+ (RXN-5721; spontaneous)
7. 5-phospho-α-D-ribose 1-diphosphate + quinolinate + 2 H+ => β-nicotinate D-ribonucleotide + diphosphate + CO2 (EC 2.4.2.19; QUINOPRIBOTRANS-RXN)
   enzyme: quinolinate phosphoribosyltransferase (decarboxylating) [Nicotiana tabacum], encoded by pTQPT1 (LOC107829122)
   enzyme: quinolinate phosphoribosyltransferase (decarboxylating), gene not recorded
   enzyme: quinolinate phosphoribosyltransferase (decarboxylating), gene not recorded (protein QPT subunit); activated by Mg2+; inhibited by picolinate
   enzyme: nicotinate-nucleotide pyrophosphorylase [Homo sapiens], encoded by QPRT (Q15274)
   enzyme: quinolinate phosphoribosyltransferase (decarboxylating) [Escherichia coli], encoded by nadC (b0109); cofactors: Mg2+; inhibited by phthalate (competitive), diphosphate (noncompetitive), β-nicotinate D-ribonucleotide (competitive), β-D-fructose 1,6-bisphosphate (competitive); located in cytosol
   enzyme: quinolinate phosphoribosyltransferase (decarboxylating) [Nicotiana rustica], encoded by pRQPT1 (Q9SMC1)
   enzyme: quinolinate phosphoribosyl transferase (decarboxylating) [Saccharomyces cerevisiae], encoded by BNA6 (YFR047C)
   enzyme: quinolinate phosphoribosyl transferase (decarboxylating) [Arabidopsis thaliana], encoded by At2g01350; located in chloroplast
8. β-nicotinate D-ribonucleotide + ATP + H+ => nicotinate adenine dinucleotide + diphosphate (EC 2.7.7.18; NICONUCADENYLYLTRAN-RXN)
   enzyme: nicotinamide mononucleotide adenylyltransferase [Homo sapiens], encoded by NMNAT3 (FKSG76), NMNAT2 (Q9BZQ4), NMNAT1 (Q9HAN9)
   enzyme: nicotinate mononucleotide adenylyltransferase, gene not recorded
   enzyme: nicotinate nucleotide adenylyltransferase [Saccharomyces cerevisiae], encoded by NMA2 (YGR010W)
   enzyme: nicotinate nucleotide adenylyltransferase [Saccharomyces cerevisiae], encoded by NMA1 (YLR328W); activated by Ni2+; inhibited by Hg2+
   enzyme: nicotinate-mononucleotide adenylyltransferase [Escherichia coli], encoded by nadD (b0639); cofactors: Mg2+; activated by K+; located in cytosol
9. ATP + nicotinate adenine dinucleotide + L-glutamine + H2O => H+ + L-glutamate + AMP + diphosphate + NAD+ (EC 6.3.5.1; NAD-SYNTH-GLN-RXN)
   enzyme: glutamine-dependent NAD(+) synthetase [Homo sapiens], encoded by NADSYN1 (Q6IA69)
   enzyme: NAD+ synthetase, glutamine dependent [Escherichia coli], encoded by nadE (b1740); located in cytosol
   enzyme: NAD synthetase (glutamine dependent), gene not recorded
   enzyme: glutamine-dependent NAD synthase, gene not recorded
   enzyme: glutamine-dependent NAD(+) synthetase [Saccharomyces cerevisiae], encoded by QNS1

Genes (33): IDO1, TDO2, BNA2, acmG, kynA, Afmid, acmF, BNA3, kynB, sibC, BNA4, KMO, Kynu, KYNU, BNA5, nbaC, BNA1, HAAO, pTQPT1, QPRT, nadC, pRQPT1, BNA6, At2g01350, NMNAT3, NMNAT2, NMA2, NMNAT1, NMA1, nadD, NADSYN1, nadE, QNS1

Identifier: NADSYN-PWY
Synonyms: nicotinamide adenine dinucleotide biosynthesis
Pathway class: NAD Biosynthesis
Sub-pathways: NAD biosynthesis from 2-amino-3-carboxymuconate semialdehyde; L-tryptophan degradation to 2-amino-3-carboxymuconate semialdehyde
Expected taxonomic range: Eukaryota; Bacteria
References: PMID 6997723, 14977569, 16698895, 14700627, 12648681, 14724176, 5829238, 12062417, 14001084

Summary:
General Background

Nicotinamide adenine dinucleotide (NAD) and its phosphorylated derivative, nicotinamide adenine dinucleotide phosphate (NADP) are two of the most important coenzymes in redox reactions in the cell. Generally, NAD is involved in catabolic reactions, while NADP is involved in anabolic reactions. Because of the positive charge on the nitrogen atom in the nicotinamide ring, the oxidized forms of these compounds are often depicted as NAD+ and NADP+, respectively.

Most oxidation reactions in cells are accomplished by the removal of hydrogen atoms. In reactions where NAD or NADP participate, two hydrogen atoms are typically removed from the substrate. During the reduction of NAD+ (or NADP+) the molecule acquires two electrons and one proton, while the second proton is released into the medium. Thus a typical reaction involving NAD is in the form:

NAD+ + 2H -> NADH + H+

Additional roles for NAD in the cell have been suggested, including involvement in transcriptional regulation, longevity, and age-associated diseases. In yeast, it has been shown that NAD affects longevity and transcriptional silencing through the regulation of the Sir2p family of NAD-dependent deacetylases [PMID 12648681, 14724176].

NAD is synthesised via two major pathways in both prokaryotic and eukaryotic systems; the de novo pathway, and the salvage pathway.

About This Pathway

As a general rule, most prokaryotes utilize the aspartate de novo pathway, in which the nicotinate moiety of NAD is synthesized from aspartate (see NAD biosynthesis I (from aspartate)). In eukaryotes, the de novo pathway starts with tryptophan (this pathway).

The role of tryptophan as a precursor in eukaryotic NAD biosynthesis was first suggested by nutritional studies in which humans stricken with pellagra, a nicotinamide (niacine) deficiency disease, recovered after the addition of tryptophan or niacin to their diets [Krehl45]. Other studies established tryptophan as a precursor of NAD in many animal and plant systems [PMID 6997723]. This pathway is closely related to the catabolic pathway of tryptophan ( L-tryptophan degradation I (via anthranilate)), suggesting an evolutionary link between the two.

Though rare, the synthesis of NAD from tryptophan in prokaryotes has been observed in several organisms. Wilson and Henderson reported that Xanthomonas arboricola pv. pruni requires niacin for growth and can use tryptophan or 3-hydroxyanthranilic acid as a substitute [PMID 14001084]. Some members of the Actinomycete group were also reported to utilize tryptophan for NAD biosynthesis [PMID 5829238].

Recent studies based on comparative genome analysis have identified the five genes involved in the "eukaryotic" pathway in several bacterial strains, confirming that some bacteria may indeed utilize this pathway rather than the aspartate pathway [PMID 14700627].

In yeast, the de novo pathway consists of six enzymatic steps (catalyzed by the products of the BNA genes) and one non-enzymatic reaction. After the last enzymatic reaction (catalyzed by Bna6p), the de novo pathway converges with the salvage pathway [PMID 12062417].

In plants:

In plants current evidence strongly supports the NAD biosynthetic route from L-aspartate ( NAD biosynthesis I (from aspartate)). However, the finding of gene homologs encoding enzymes of the early steps in the kynurenine pathway (this pathway) in the genome sequence of rice ( Oryza sativa) does not rule out this pathway in monocotyledones and remains to be further investigated [PMID 16698895] [PMID 14977569].
